Pathway figure: A schematic model for the cell cycle- dependent control of the p97/p47 pathway
Paper: The localization and phosphorylation of p47 are important for Golgi disassembly–assembly during the cell cycle. Keiji Uchiyama, et al. J Cell Biol. 2003 Jun 23;161(6):1067-1079. PMC2173005, F9
Possible Homo sapiens genes, matched automatically to the figure's text: EIF4G2, PSMD2, VCP, CFDP1, GEMIN4, ING1, PLEK, CLEC11A, AKAP13, NSFL1C, H3P37, CDK1, POLD1

Caption: A schematic model for the cell cycle- dependent control of the p97/p47 pathway. When a cell enters mitosis, p47 comes to the cytoplasm. However, p47 is phosphorylated by Cdc2 and its binding to Golgi membranes is inhibited, resulting in the Golgi fragmentation. At late mitosis, the p47 is dephosphorylated, and p97/p47 functions in membrane fusion for the Golgi reassembly. When a nuclear envelope is formed in a daughter cell, p47 is localized to the nucleus and the function of p97/p47 is suppressed. See Discussion for details.
